Curated chemical-gene interactions, Comparative Toxicogenomics Database
Organism: Mus musculus

The compound results in increased expression of mRNA:
- Cyp1b1, Ugt1a1 (PMID 31621310)
- Il4 (PMID 16169028)
- Tyr (PMID 21071833)

The compound binds to protein:
- Esr2 (PMID 19913605)

The compound results in increased expression of protein:
- Il4 (PMID 16169028)

Interactions in context:
- the compound inhibits the reaction [[sodium arsenite co-treated with Potassium Dichromate] results in decreased activity of ACHE protein] (PMID 35547012)
- [coenzyme Q10 co-treated with the compound co-treated with Phloretin] inhibits the reaction [[sodium arsenite co-treated with Potassium Dichromate] results in decreased activity of ACHE protein] (PMID 35547012)
- [[sodium arsenite results in increased abundance of Arsenic] which co-treated with the compound] results in increased activity of ACHE protein (PMID 33410021)
- the compound inhibits the reaction [[sodium arsenite co-treated with Potassium Dichromate] results in decreased activity of BCHE protein] (PMID 35547012)
- [coenzyme Q10 co-treated with the compound co-treated with Phloretin] inhibits the reaction [[sodium arsenite co-treated with Potassium Dichromate] results in decreased activity of BCHE protein] (PMID 35547012)
- the compound inhibits the reaction [Dextran Sulfate results in increased cleavage of CASP3 protein] (PMID 38648921)
- the compound inhibits the reaction [[sodium arsenite results in increased abundance of Arsenic] which results in increased activity of CAT protein] (PMID 33410021)
- [sodium arsenite co-treated with Potassium Dichromate co-treated with Phloretin co-treated with the compound co-treated with coenzyme Q10] results in increased activity of CAT protein (PMID 39177155)
- the compound inhibits the reaction [Dextran Sulfate results in decreased expression of CLDN1 protein] (PMID 38648921)
- Sodium Acetate promotes the reaction [the compound results in increased expression of CYP1B1 mRNA] (PMID 31621310)
- the compound inhibits the reaction [Dextran Sulfate results in decreased expression of IL10 protein] (PMID 38648921)
- the compound promotes the reaction [[Tetradecanoylphorbol Acetate co-treated with Ionomycin] results in increased expression of IL17A mRNA] (PMID 25583575)
- the compound inhibits the reaction [Dextran Sulfate results in increased expression of IL18 protein] (PMID 38764152)
- the compound inhibits the reaction [lipopolysaccharide, Escherichia coli O111 B4 results in increased expression of IL18 protein] (PMID 38764152)
- the compound inhibits the reaction [Dextran Sulfate results in increased expression of IL1B protein] (PMID 38648921, 38764152)
- the compound inhibits the reaction [lipopolysaccharide, Escherichia coli O111 B4 results in increased expression of IL1B protein] (PMID 38764152)
- the compound inhibits the reaction [Isoproterenol results in increased expression of IL6 mRNA] (PMID 37016276)
- the compound inhibits the reaction [Dextran Sulfate results in increased phosphorylation of MAPK1 protein] (PMID 38764152)
- the compound inhibits the reaction [Dextran Sulfate results in increased phosphorylation of MAPK3 protein] (PMID 38764152)
- the compound inhibits the reaction [Dextran Sulfate results in decreased expression of MKI67 protein] (PMID 38648921)
- the compound inhibits the reaction [Dextran Sulfate results in increased activity of MPO protein] (PMID 38648921, 38764152)
- the compound inhibits the reaction [Dextran Sulfate results in increased phosphorylation of MTOR protein] (PMID 38648921)
- the compound inhibits the reaction [Dextran Sulfate results in decreased expression of MUC2 protein] (PMID 38648921)
- the compound promotes the reaction [RORC protein binds to NCOA1 protein] (PMID 25583575)
- [[sodium arsenite results in increased abundance of Arsenic] which co-treated with the compound] results in increased expression of NFE2L2 mRNA (PMID 33410021)
- the compound inhibits the reaction [Dextran Sulfate results in increased phosphorylation of NFKBIA protein] (PMID 38764152)
- the compound inhibits the reaction [lipopolysaccharide, Escherichia coli O111 B4 results in increased expression of NOS2 protein] (PMID 38764152)
- the compound binds to and results in increased activity of NR1I2 protein (PMID 33049310)
- the compound inhibits the reaction [Dextran Sulfate results in decreased expression of OCLN protein] (PMID 38648921)
- the compound inhibits the reaction [Dextran Sulfate results in decreased expression of PCNA protein] (PMID 38648921)
- the compound binds to and results in increased activity of PPARG protein (PMID 33049310)
- the compound inhibits the reaction [Dextran Sulfate results in decreased phosphorylation of PRKAA1 protein] (PMID 38648921)
- the compound inhibits the reaction [lipopolysaccharide, Escherichia coli O111 B4 results in increased expression of PTGS2 protein] (PMID 38764152)
- the compound inhibits the reaction [Dextran Sulfate results in increased phosphorylation of RELA protein] (PMID 38764152)
- the compound inhibits the reaction [Dextran Sulfate results in increased expression of SQSTM1 protein] (PMID 38648921)
- the compound inhibits the reaction [Dextran Sulfate results in decreased expression of TJP1 protein] (PMID 38648921)
- the compound inhibits the reaction [Dextran Sulfate results in increased expression of TNF protein] (PMID 38648921, 38764152)
- the compound inhibits the reaction [lipopolysaccharide, Escherichia coli O111 B4 results in increased expression of TNF protein] (PMID 38764152)
- the compound inhibits the reaction [Dextran Sulfate results in decreased phosphorylation of ULK1 protein] (PMID 38648921)

Effects on cell and tissue processes:
- [sodium arsenite co-treated with Potassium Dichromate co-treated with Phloretin co-treated with the compound co-treated with coenzyme Q10] results in increased catalase activity, in Liver (PMID 39177155)
- [[sodium arsenite co-treated with Potassium Dichromate co-treated with Phloretin co-treated with the compound co-treated with coenzyme Q10] results in increased catalase activity] which results in increased activity of CAT protein, in Liver (PMID 39177155)
- the compound promotes the reaction [[Potassium Dichromate affects cellular response to arsenic-containing substance] which results in decreased uptake of Arsenic], in Brain (PMID 35547012)
- [coenzyme Q10 co-treated with the compound co-treated with Phloretin] promotes the reaction [[Potassium Dichromate affects cellular response to arsenic-containing substance] which results in decreased uptake of Arsenic], in Brain (PMID 35547012)
- the compound inhibits the reaction [[sodium arsenite affects cellular response to chromate] which results in decreased uptake of Chromium], in Brain (PMID 35547012)
- [coenzyme Q10 co-treated with the compound co-treated with Phloretin] inhibits the reaction [[sodium arsenite affects cellular response to chromate] which results in decreased uptake of Chromium], in Brain (PMID 35547012)
- the compound inhibits the reaction [[sodium arsenite results in increased abundance of Arsenic] which results in increased cellular response to DNA damage stimulus], in Blood (PMID 33410021)
- the compound inhibits the reaction [Isoproterenol affects collagen metabolic process], in Serum (PMID 37016276)
- the compound inhibits the reaction [Isoproterenol affects collagen metabolic process], in Heart (PMID 37016276)
- the compound inhibits the reaction [[Cisplatin affects creatinine metabolic process] which results in increased abundance of Creatinine], in Serum (PMID 37057715)
- the compound inhibits the reaction [[sodium arsenite co-treated with Potassium Dichromate] results in increased DNA catabolic process, endonucleolytic], in Blood Cells (PMID 35547012)
- [coenzyme Q10 co-treated with the compound co-treated with Phloretin] inhibits the reaction [[sodium arsenite co-treated with Potassium Dichromate] results in increased DNA catabolic process, endonucleolytic], in Blood Cells (PMID 35547012)
- [Phloretin co-treated with the compound co-treated with coenzyme Q10] inhibits the reaction [[sodium arsenite co-treated with Potassium Dichromate] results in increased DNA catabolic process, endonucleolytic], in Liver (PMID 39177155)
- the compound inhibits the reaction [[Dextran Sulfate affects glutathione metabolic process] which results in decreased abundance of Glutathione], in Colon (PMID 38764152)
- the compound inhibits the reaction [[Isoproterenol affects glutathione metabolic process] which results in decreased abundance of Glutathione], in Heart (PMID 37016276)
- [coenzyme Q10 co-treated with the compound co-treated with Phloretin] inhibits the reaction [[[sodium arsenite co-treated with Potassium Dichromate] affects glutathione metabolic process] which results in decreased abundance of Glutathione], in Brain (PMID 35547012)
- [Phloretin co-treated with the compound co-treated with coenzyme Q10] inhibits the reaction [[[sodium arsenite co-treated with Potassium Dichromate] affects glutathione metabolic process] which results in decreased abundance of Glutathione], in Liver (PMID 39177155)
- [[sodium arsenite results in increased abundance of Arsenic] which co-treated with the compound] affects glutathione metabolic process, in Kidney (PMID 33410021)
- [[sodium arsenite results in increased abundance of Arsenic] which co-treated with the compound] affects glutathione metabolic process, in Liver (PMID 33410021)
- [[sodium arsenite results in increased abundance of Arsenic] which co-treated with the compound] affects glutathione metabolic process, in Brain (PMID 33410021)
- [[[sodium arsenite results in increased abundance of Arsenic] which co-treated with the compound] affects glutathione metabolic process] which affects the abundance of Glutathione, in Liver (PMID 33410021)
- [[[sodium arsenite results in increased abundance of Arsenic] which co-treated with the compound] affects glutathione metabolic process] which results in increased abundance of Glutathione, in Kidney (PMID 33410021)
- [[[sodium arsenite results in increased abundance of Arsenic] which co-treated with the compound] affects glutathione metabolic process] which results in increased abundance of Glutathione, in Brain (PMID 33410021)
- the compound inhibits the reaction [[sodium arsenite results in increased abundance of Arsenic] which results in decreased glutathione transferase activity], in Kidney (PMID 33410021)
- [Phloretin co-treated with the compound co-treated with coenzyme Q10] inhibits the reaction [[sodium arsenite co-treated with Potassium Dichromate] results in decreased glutathione transferase activity], in Liver (PMID 39177155)
- [[sodium arsenite results in increased abundance of Arsenic] which co-treated with the compound] results in increased glutathione transferase activity, in Lung (PMID 33410021)
- [[sodium arsenite results in increased abundance of Arsenic] which co-treated with the compound] results in increased glutathione transferase activity, in Brain (PMID 33410021)
- [[sodium arsenite results in increased abundance of Arsenic] which co-treated with the compound] affects lipid catabolic process, in Kidney (PMID 33410021)
- [[sodium arsenite results in increased abundance of Arsenic] which co-treated with the compound] affects lipid catabolic process, in Lung (PMID 33410021)
- [[[sodium arsenite results in increased abundance of Arsenic] which co-treated with the compound] affects lipid catabolic process] which results in decreased abundance of Malondialdehyde, in Kidney (PMID 33410021)
- [[[sodium arsenite results in increased abundance of Arsenic] which co-treated with the compound] affects lipid catabolic process] which results in decreased abundance of Malondialdehyde, in Lung (PMID 33410021)
- the compound inhibits the reaction [[Dextran Sulfate results in increased lipid oxidation] which results in increased abundance of Malondialdehyde], in Colon (PMID 38764152)
- the compound inhibits the reaction [[Isoproterenol results in increased lipid oxidation] which results in increased abundance of Malondialdehyde], in Serum (PMID 37016276)
- the compound inhibits the reaction [[sodium arsenite co-treated with Potassium Dichromate] results in increased lipid oxidation], in Brain (PMID 35547012)
- the compound inhibits the reaction [[[sodium arsenite co-treated with Potassium Dichromate] results in increased lipid oxidation] which results in increased abundance of Malondialdehyde], in Liver (PMID 39177155)
- [coenzyme Q10 co-treated with the compound co-treated with Phloretin] inhibits the reaction [[sodium arsenite co-treated with Potassium Dichromate] results in increased lipid oxidation], in Brain (PMID 35547012)
- [Phloretin co-treated with the compound co-treated with coenzyme Q10] inhibits the reaction [[[sodium arsenite co-treated with Potassium Dichromate] results in increased lipid oxidation] which results in increased abundance of Malondialdehyde], in Liver (PMID 39177155)
- [Phloretin co-treated with the compound co-treated with coenzyme Q10] inhibits the reaction [[sodium arsenite co-treated with Potassium Dichromate] results in increased mononuclear cell migration], in Liver (PMID 39177155)
- the compound inhibits the reaction [Dextran Sulfate results in increased necrotic cell death], in Colon (PMID 38764152)
- [Phloretin co-treated with the compound co-treated with coenzyme Q10] inhibits the reaction [[sodium arsenite co-treated with Potassium Dichromate] results in increased necrotic cell death], in Liver (PMID 39177155)
- the compound inhibits the reaction [[Dextran Sulfate affects nitric oxide metabolic process] which results in increased abundance of Nitrites], in Colon (PMID 38764152)
- the compound inhibits the reaction [[lipopolysaccharide, Escherichia coli O111 B4 affects nitric oxide metabolic process] which results in increased abundance of Nitrites], in RAW 264.7 Cells (PMID 38764152)
- the compound inhibits the reaction [[sodium arsenite co-treated with Potassium Dichromate] results in increased protein modification process], in Brain (PMID 35547012)
- [coenzyme Q10 co-treated with the compound co-treated with Phloretin] inhibits the reaction [[sodium arsenite co-treated with Potassium Dichromate] results in increased protein modification process], in Brain (PMID 35547012)
- the compound inhibits the reaction [[sodium arsenite co-treated with Potassium Dichromate] results in increased protein oxidation], in Liver (PMID 39177155)
- the compound inhibits the reaction [[sodium arsenite results in increased abundance of Arsenic] which results in increased protein oxidation], in Liver (PMID 33410021)
- the compound inhibits the reaction [[sodium arsenite results in increased abundance of Arsenic] which results in increased protein oxidation], in Brain (PMID 33410021)
- [Phloretin co-treated with the compound co-treated with coenzyme Q10] inhibits the reaction [[sodium arsenite co-treated with Potassium Dichromate] results in increased protein oxidation], in Liver (PMID 39177155)
- [[sodium arsenite results in increased abundance of Arsenic] which co-treated with the compound] results in decreased protein oxidation, in Kidney (PMID 33410021)
- the compound inhibits the reaction [[lipopolysaccharide, Escherichia coli O111 B4 results in increased reactive oxygen species metabolic process] which results in increased abundance of Reactive Oxygen Species], in RAW 264.7 Cells (PMID 38764152)
- the compound inhibits the reaction [[sodium arsenite results in increased abundance of Arsenic] which results in decreased sperm motility], in Epididymis (PMID 33410021)
- the compound inhibits the reaction [Dextran Sulfate results in decreased superoxide dismutase activity], in Colon (PMID 38764152)
- the compound inhibits the reaction [[sodium arsenite co-treated with Potassium Dichromate] results in decreased superoxide dismutase activity], in Brain (PMID 35547012)
- the compound inhibits the reaction [[sodium arsenite results in increased abundance of Arsenic] which results in decreased superoxide dismutase activity], in Brain (PMID 33410021)
- [coenzyme Q10 co-treated with the compound co-treated with Phloretin] inhibits the reaction [[sodium arsenite co-treated with Potassium Dichromate] results in decreased superoxide dismutase activity], in Brain (PMID 35547012)
- [Phloretin co-treated with the compound co-treated with coenzyme Q10] inhibits the reaction [[sodium arsenite co-treated with Potassium Dichromate] results in decreased superoxide dismutase activity], in Liver (PMID 39177155)

Compound: biochanin A (MeSH C004541)
